ARFGAP1: innate immunity interactions
Curated in InnateDB. Organism: Homo sapiens.

- APP interacts with ARFGAP1 (physical association). protein array, PMID 21832049
- ARFGAP1 interacts with Stat3 (physical association). pull down, epithelial cell, embryonic kidney cell line, PMID 24013128
- TRIM23 interacts with ARFGAP1 (physical association). two hybrid, PMID 25416956